Histone modifications
Homo sapiens pathway, WikiPathways WP2369
Classified as: altered transcription pathway

Histones can undergo many post-translational modifications that are involved in transcription regulation. This pathway provides an overview of various  modifications for histones H3 and H4 and the enzymes that catalyze the modifications, where known.


Proteins on this pathway have targeted assays available via the CPTAC Assay Portal

Interactions (the order is not curated; it follows the arrows of the diagram):
1. (HIST1H4C (H4C3), HIST1H4H (H4C8), HIST1H4I (H4C9), HIST1H4J (H4C11), HIST4H4 (H4C16), HIST1H4K (H4C12), HIST1H4E (H4C5), HIST1H4B (H4C2), HIST1H4L (H4C13), HIST1H4G (H4C7), HIST1H4F (H4C6), HIST1H4D (H4C4), HIST1H4A (H4C1)) => H4 {K20me3} (catalysed by (SUV420H1 (KMT5B), SUV420H2 (KMT5C)))
2. (HIST1H4C (H4C3), HIST1H4H (H4C8), HIST1H4I (H4C9), HIST1H4J (H4C11), HIST4H4 (H4C16), HIST1H4K (H4C12), HIST1H4E (H4C5), HIST1H4B (H4C2), HIST1H4L (H4C13), HIST1H4G (H4C7), HIST1H4F (H4C6), HIST1H4D (H4C4), HIST1H4A (H4C1)) => H4 {K5ac}
3. (HIST1H4C (H4C3), HIST1H4H (H4C8), HIST1H4I (H4C9), HIST1H4J (H4C11), HIST4H4 (H4C16), HIST1H4K (H4C12), HIST1H4E (H4C5), HIST1H4B (H4C2), HIST1H4L (H4C13), HIST1H4G (H4C7), HIST1H4F (H4C6), HIST1H4D (H4C4), HIST1H4A (H4C1)) => H4 {K8ac}
4. (HIST1H4C (H4C3), HIST1H4H (H4C8), HIST1H4I (H4C9), HIST1H4J (H4C11), HIST4H4 (H4C16), HIST1H4K (H4C12), HIST1H4E (H4C5), HIST1H4B (H4C2), HIST1H4L (H4C13), HIST1H4G (H4C7), HIST1H4F (H4C6), HIST1H4D (H4C4), HIST1H4A (H4C1)) => H4 {K12ac}
5. (HIST1H4C (H4C3), HIST1H4H (H4C8), HIST1H4I (H4C9), HIST1H4J (H4C11), HIST4H4 (H4C16), HIST1H4K (H4C12), HIST1H4E (H4C5), HIST1H4B (H4C2), HIST1H4L (H4C13), HIST1H4G (H4C7), HIST1H4F (H4C6), HIST1H4D (H4C4), HIST1H4A (H4C1)) => H4 {K16ac}
6. (HIST1H4C (H4C3), HIST1H4H (H4C8), HIST1H4I (H4C9), HIST1H4J (H4C11), HIST4H4 (H4C16), HIST1H4K (H4C12), HIST1H4E (H4C5), HIST1H4B (H4C2), HIST1H4L (H4C13), HIST1H4G (H4C7), HIST1H4F (H4C6), HIST1H4D (H4C4), HIST1H4A (H4C1)) => H4 {K91ac}
7. (H3F3A (H3-3A), H3F3B (H3-3B), HIST1H3D (H3C4), HIST1H3J (H3C12), HIST2H3A (H3C15), HIST2H3C (H3C14), HIST2H3D (H3C13), HIST1H3C, HIST1H3G (H3C8), HIST1H3H (H3C10), HIST1H3A (H3C1), HIST1H3F (H3C7), HIST1H3B, HIST1H3I (H3C11), HIST1H3E (H3C6)) => H3 {K4me3} (catalysed by COMPASS (MLL (KMT2A):MLL2 (KMT2D):MLL3 (KMT2C):KMT2B:SETD1A:SETD1B complex))
8. (H3F3A (H3-3A), H3F3B (H3-3B), HIST1H3D (H3C4), HIST1H3J (H3C12), HIST2H3A (H3C15), HIST2H3C (H3C14), HIST2H3D (H3C13), HIST1H3C, HIST1H3G (H3C8), HIST1H3H (H3C10), HIST1H3A (H3C1), HIST1H3F (H3C7), HIST1H3B, HIST1H3I (H3C11), HIST1H3E (H3C6)) => H3 {K36me3} (catalysed by SETD2)
9. (H3F3A (H3-3A), H3F3B (H3-3B), HIST1H3D (H3C4), HIST1H3J (H3C12), HIST2H3A (H3C15), HIST2H3C (H3C14), HIST2H3D (H3C13), HIST1H3C, HIST1H3G (H3C8), HIST1H3H (H3C10), HIST1H3A (H3C1), HIST1H3F (H3C7), HIST1H3B, HIST1H3I (H3C11), HIST1H3E (H3C6)) => H3 {K27me1}
10. (H3F3A (H3-3A), H3F3B (H3-3B), HIST1H3D (H3C4), HIST1H3J (H3C12), HIST2H3A (H3C15), HIST2H3C (H3C14), HIST2H3D (H3C13), HIST1H3C, HIST1H3G (H3C8), HIST1H3H (H3C10), HIST1H3A (H3C1), HIST1H3F (H3C7), HIST1H3B, HIST1H3I (H3C11), HIST1H3E (H3C6)) => H3 {K4me1}
11. (H3F3A (H3-3A), H3F3B (H3-3B), HIST1H3D (H3C4), HIST1H3J (H3C12), HIST2H3A (H3C15), HIST2H3C (H3C14), HIST2H3D (H3C13), HIST1H3C, HIST1H3G (H3C8), HIST1H3H (H3C10), HIST1H3A (H3C1), HIST1H3F (H3C7), HIST1H3B, HIST1H3I (H3C11), HIST1H3E (H3C6)) => H3 {K9me1}
12. (H3F3A (H3-3A), H3F3B (H3-3B), HIST1H3D (H3C4), HIST1H3J (H3C12), HIST2H3A (H3C15), HIST2H3C (H3C14), HIST2H3D (H3C13), HIST1H3C, HIST1H3G (H3C8), HIST1H3H (H3C10), HIST1H3A (H3C1), HIST1H3F (H3C7), HIST1H3B, HIST1H3I (H3C11), HIST1H3E (H3C6)) => H3 {K9ac}
13. (H3F3A (H3-3A), H3F3B (H3-3B), HIST1H3D (H3C4), HIST1H3J (H3C12), HIST2H3A (H3C15), HIST2H3C (H3C14), HIST2H3D (H3C13), HIST1H3C, HIST1H3G (H3C8), HIST1H3H (H3C10), HIST1H3A (H3C1), HIST1H3F (H3C7), HIST1H3B, HIST1H3I (H3C11), HIST1H3E (H3C6)) => H3 {K14ac}
14. (H3F3A (H3-3A), H3F3B (H3-3B), HIST1H3D (H3C4), HIST1H3J (H3C12), HIST2H3A (H3C15), HIST2H3C (H3C14), HIST2H3D (H3C13), HIST1H3C, HIST1H3G (H3C8), HIST1H3H (H3C10), HIST1H3A (H3C1), HIST1H3F (H3C7), HIST1H3B, HIST1H3I (H3C11), HIST1H3E (H3C6)) => H3 {K79me1/2}
15. (H3F3A (H3-3A), H3F3B (H3-3B), HIST1H3D (H3C4), HIST1H3J (H3C12), HIST2H3A (H3C15), HIST2H3C (H3C14), HIST2H3D (H3C13), HIST1H3C, HIST1H3G (H3C8), HIST1H3H (H3C10), HIST1H3A (H3C1), HIST1H3F (H3C7), HIST1H3B, HIST1H3I (H3C11), HIST1H3E (H3C6)) => H3 {K79me3}
16. (H3F3A (H3-3A), H3F3B (H3-3B), HIST1H3D (H3C4), HIST1H3J (H3C12), HIST2H3A (H3C15), HIST2H3C (H3C14), HIST2H3D (H3C13), HIST1H3C, HIST1H3G (H3C8), HIST1H3H (H3C10), HIST1H3A (H3C1), HIST1H3F (H3C7), HIST1H3B, HIST1H3I (H3C11), HIST1H3E (H3C6)) => H3 {K27me2}
17. (H3F3A (H3-3A), H3F3B (H3-3B), HIST1H3D (H3C4), HIST1H3J (H3C12), HIST2H3A (H3C15), HIST2H3C (H3C14), HIST2H3D (H3C13), HIST1H3C, HIST1H3G (H3C8), HIST1H3H (H3C10), HIST1H3A (H3C1), HIST1H3F (H3C7), HIST1H3B, HIST1H3I (H3C11), HIST1H3E (H3C6)) => H3 {K27me3} (catalysed by PRC2-AEBP2 (EZH1:EZH2:EED:AEBP2 complex))
18. (H3F3A (H3-3A), H3F3B (H3-3B), HIST1H3D (H3C4), HIST1H3J (H3C12), HIST2H3A (H3C15), HIST2H3C (H3C14), HIST2H3D (H3C13), HIST1H3C, HIST1H3G (H3C8), HIST1H3H (H3C10), HIST1H3A (H3C1), HIST1H3F (H3C7), HIST1H3B, HIST1H3I (H3C11), HIST1H3E (H3C6)) => H3 {K9me2/3} (catalysed by (SUV39H1, SUV39H2))
19. (H3F3A (H3-3A), H3F3B (H3-3B), HIST1H3D (H3C4), HIST1H3J (H3C12), HIST2H3A (H3C15), HIST2H3C (H3C14), HIST2H3D (H3C13), HIST1H3C, HIST1H3G (H3C8), HIST1H3H (H3C10), HIST1H3A (H3C1), HIST1H3F (H3C7), HIST1H3B, HIST1H3I (H3C11), HIST1H3E (H3C6)) => H3 {K18ac}
20. (H3F3A (H3-3A), H3F3B (H3-3B), HIST1H3D (H3C4), HIST1H3J (H3C12), HIST2H3A (H3C15), HIST2H3C (H3C14), HIST2H3D (H3C13), HIST1H3C, HIST1H3G (H3C8), HIST1H3H (H3C10), HIST1H3A (H3C1), HIST1H3F (H3C7), HIST1H3B, HIST1H3I (H3C11), HIST1H3E (H3C6)) => H3 {K23ac}
21. (H3F3A (H3-3A), H3F3B (H3-3B), HIST1H3D (H3C4), HIST1H3J (H3C12), HIST2H3A (H3C15), HIST2H3C (H3C14), HIST2H3D (H3C13), HIST1H3C, HIST1H3G (H3C8), HIST1H3H (H3C10), HIST1H3A (H3C1), HIST1H3F (H3C7), HIST1H3B, HIST1H3I (H3C11), HIST1H3E (H3C6)) => H3 {K36ac}
22. (H3F3A (H3-3A), H3F3B (H3-3B), HIST1H3D (H3C4), HIST1H3J (H3C12), HIST2H3A (H3C15), HIST2H3C (H3C14), HIST2H3D (H3C13), HIST1H3C, HIST1H3G (H3C8), HIST1H3H (H3C10), HIST1H3A (H3C1), HIST1H3F (H3C7), HIST1H3B, HIST1H3I (H3C11), HIST1H3E (H3C6)) => H3 {S10ph}
23. (H3F3A (H3-3A), H3F3B (H3-3B), HIST1H3D (H3C4), HIST1H3J (H3C12), HIST2H3A (H3C15), HIST2H3C (H3C14), HIST2H3D (H3C13), HIST1H3C, HIST1H3G (H3C8), HIST1H3H (H3C10), HIST1H3A (H3C1), HIST1H3F (H3C7), HIST1H3B, HIST1H3I (H3C11), HIST1H3E (H3C6)) => H3 {R8ci}

Also drawn, without a connecting line: (ASH1L, DOT1L, EHMT1, EHMT2, EZH1, EZH2, MLL (KMT2A), MLL2 (KMT2D), MLL3 (KMT2C), MLL5 (KMT2E), NSD1, PRDM2, SET, SETBP1, SETD1A, SETD1B, SETD2, SETD3, SETD4, SETD5, SETD6, SETD7 (LOC105377622), SETD8 (KMT5A), SETD9, SETDB1, SETDB2, SETMAR, SMYD1, SMYD2, SMYD3, SMYD4, SMYD5, SUV39H1, SUV39H2, SUV420H1 (KMT5B), SUV420H2 (KMT5C), KMT2B)

Genes and proteins (67): ASH1L, H3-3A, H3-3B, H3C4, H3C12, H3C15, H3C14, H3C13, DOT1L, EHMT1, EHMT2, EZH1, EZH2, KMT2A, KMT2D, KMT2C, KMT2E, NSD1, PRDM2, SET, SETBP1, SETD1A, SETD1B, SETD2, SETD3, SETD4, SETD5, SETD6, LOC105377622, KMT5A, SETD9, SETDB1, SETDB2, SETMAR, SMYD1, SMYD2, SMYD3, SMYD4, SMYD5, SUV39H1, SUV39H2, KMT5B, KMT5C, EED, AEBP2, KMT2B, H4C3, H4C8, H4C9, H4C11, H4C16, HIST1H3C, H3C8, H4C12, H4C5, H3C10, H4C2, H4C13, H3C1, H4C7, H3C7, HIST1H3B, H4C6, H3C11, H4C4, H4C1, H3C6

Diagram labels: COMPASS complex; Suv4-20h homologs; Histone H4 genes; Histone H3 genes; Histone H3/4 lysine methytransferases; PRC2-AEBP2 complex; Clr4 homologs
Literature for components:
- SETD2: PMID 11839797
References:
- Kuzmichev A et al. (2002) Histone methyltransferase activity associated with a human multiprotein complex containing the Enhancer of Zeste protein. Genes Dev. PMID 12435631
- Schotta G et al. (2004) A silencing pathway to induce H3-K9 and H4-K20 trimethylation at constitutive heterochromatin. Genes Dev. PMID 15145825
- Krogan NJ et al. (2002) COMPASS, a histone H3 (Lysine 4) methyltransferase required for telomeric silencing of gene expression. J Biol Chem. PMID 11805083
- Rea S et al. (2000) Regulation of chromatin structure by site-specific histone H3 methyltransferases. Nature. PMID 10949293
- Strahl BD et al. (2002) Set2 is a nucleosomal histone H3-selective methyltransferase that mediates transcriptional repression. Mol Cell Biol. PMID 11839797